Organism: Vibrio parahaemolyticus serotype O3:K6 (strain RIMD 2210633)

Sub-pathway: glycine from L-threonine
Step 1 of 2: L-threonine 3-dehydrogenase, gene tdh (VPA1509), UniProt P59410, EC 1.1.1.103
  L-threonine + NAD(+) = (2S)-2-amino-3-oxobutanoate + NADH + H(+) [RHEA:13161]
  Cofactors: Zn(2+)
  Location: Cytoplasm
  Evidence for the pathway: by sequence model

Pathway: L-threonine degradation via oxydo-reductase pathway (amino-acid degradation) in Vibrio parahaemolyticus serotype O3:K6 (strain RIMD 2210633).
